Pathway figure: PAK1 and PAK2 in vascular remodeling
Paper: Regulation of Vascular Injury and Repair by P21-Activated Kinase 1 and P21-Activated Kinase 2: Therapeutic Potential and Challenges. Chuting Han, et al. Biomolecules. 2024 Dec;14(12). PMC11674331, F4
Automatic matches of the figure's words to Homo sapiens gene names (unchecked): RAC1, PAK1, PAK2, BAD

Caption: Roles of PAK1 and PAK2 in vascular remodeling. PAK1 exerts its influence on cell proliferation by activating Rac1 through the MAPK signaling pathway, while PAK2 mitigates ROS-induced activation and endothelial apoptosis by inhibiting BAD and Caspase-3. Collectively, PAK1 and PAK2 target VSMCs, impacting their migration and thereby playing a significant role in vascular remodeling
